Organism: Escherichia coli O45:K1 (strain S88 / ExPEC)

Sub-pathway: D-glycero-alpha-D-manno-heptose 7-phosphate and D-glycero-beta-D-manno-heptose 7-phosphate from sedoheptulose 7-phosphate
Step 1 of 1: Phosphoheptose isomerase, gene gmhA (ECS88_0259), UniProt B7MC74, EC 5.3.1.28
  2 D-sedoheptulose 7-phosphate = D-glycero-alpha-D-manno-heptose 7-phosphate + D-glycero-beta-D-manno-heptose 7-phosphate [RHEA:27489]
  Cofactors: Zn(2+)
  Location: Cytoplasm
  Function: Catalyzes the isomerization of sedoheptulose 7-phosphate in D-glycero-D-manno-heptose 7-phosphate.
  Evidence for the pathway: by sequence model

Pathway: D-glycero-D-manno-heptose 7-phosphate biosynthesis (carbohydrate biosynthesis) in Escherichia coli O45:K1 (strain S88 / ExPEC).
